Lithocholic Acid
Cavia porcellus, Comparative Toxicogenomics Database, MeSH D008095

Lithocholic Acid results in increased activity of protein:
- ACHE (PMID 3697337)

Interactions in context:
- Glyburide inhibits the reaction [[Lithocholic Acid binds to and results in increased activity of GPBAR1 protein] which results in decreased transport of Calcium] (PMID 20624794)
- KT 5720 inhibits the reaction [[Lithocholic Acid binds to and results in increased activity of GPBAR1 protein] which results in decreased transport of Calcium] (PMID 20624794)
- Lithocholic Acid binds to and results in increased activity of GPBAR1 protein (PMID 20624794)
- [Lithocholic Acid binds to and results in increased activity of GPBAR1 protein] which results in decreased transport of Calcium (PMID 20624794)
